MNXR197471: L-arginine,NADPH:oxygen oxidoreductase (N-(omega)-hydroxyarginine-forming)

Reaction: N(omega)-hydroxy-L-arginine (MNXM1371096) + NADP(+) (MNXM5) + H2O (WATER) = H(+) (MNXM1) + O2 (MNXM735438) + NADPH (MNXM738702) + L-arginine (MNXM739527)
Mass and charge balanced.
EC numbers: 1.14.13.39 (nitric-oxide synthase (NADPH))

The same reaction in each source database:
- KEGG R00558 (L-arginine,NADPH:oxygen oxidoreductase (N-(omega)-hydroxyarginine-forming)): L-Arginine + Oxygen + NADPH + H+ <=> N(omega)-Hydroxyarginine + NADP+ + H2O
- MetaCyc RXN-13564: 2 L-arginine + 2 NADPH + 2 H+ + 2 dioxygen => 2 Nomega-hydroxy-L-arginine + 2 NADP+ + 2 H2O
- Rhea 24660: L-arginine + NADPH + O2 + H(+) = N(omega)-hydroxy-L-arginine + NADP(+) + H2O
- ModelSEED rxn00400 (L-Arginine,NADPH:oxygen oxidoreductase (N-(omega)-hydroxyarginine-forming); L-arginine,NADPH:oxygen oxidoreductase (N-(omega)-hydroxyarginine-forming); R00558): NADPH + O2 + L-Arginine + H+ = H2O + NADP + N-(omega)-Hydroxyarginine
- VMH NOS1: O2 + h + Nicotinamide adenine dinucleotide phosphate - reduced + L-arginine => Water + Nicotinamide adenine dinucleotide phosphate + N-(omega)-Hydroxyarginine
